MNXR179869: R_R07807_c

Reaction: D-galactose + (Gal)2(GlcNAc)2(S)2 = (Gal)3(GlcNAc)2(S)2 + H2O
Not balanced or not checked.
Compounds:
- D-galactose (MNXM1108176; chebi:4139), C6H12O6, charge 0, SMILES OC[C@H]1OC(O)[C@H](O)[C@@H](O)[C@H]1O
- (Gal)2(GlcNAc)2(S)2 (MNXM174018; seedM:cpd21646)
- (Gal)3(GlcNAc)2(S)2 (MNXM174027; seedM:cpd21724)
- H2O (WATER; mnx:WATER), H2O, charge 0, SMILES [H]O[H]

The same reaction in each source database:
- ModelSEED rxn31532 (R_R07807_c): H2O + (Gal)3(GlcNAc)2(S)2 = Galactose + (Gal)2(GlcNAc)2(S)2
